Relations of Homo sapiens RBL1 in PhosphoSitePlus, through Pathway Commons

RBL1 has its phosphorylation controlled by CDK2 [PMID 11884610, 12006580, 17495531, 19276368, 19362540, 20815410 and 16 more]; CDK4 [PMID 7797074, 9144196, 10069453, 11884610, 12006580, 17495531 and 26 more].